Relations of Homo sapiens CHRAC1 in Comparative Toxicogenomics Database, through Pathway Commons

CHRAC1 is affected by 5-aza-2'-deoxycytidine [PMID 23300844]; FR900359 [PMID 37730182]; all-trans-retinoic acid [PMID 33167477]; aristolochic acid A [PMID 33212167]; butanal [PMID 26079696]; cadmium atom [PMID 35301059]; cisplatin [PMID 23300844, 27392435]; cobalt dichloride [PMID 19320972]; copper(II) sulfate [PMID 19549813]; disodium selenite [PMID 18175754]; doxorubicin [PMID 29803840]; ketoconazole [PMID 36621641]; propanal [PMID 26079696]; trichostatin A [PMID 28542535]; valproic acid [PMID 29154799].